Pathway figure: Biological Characteristics of HLA-G and Its Role in Solid Organ Transplantation
Paper: Biological Characteristics of HLA-G and Its Role in Solid Organ Transplantation. Siqi Liu, et al. Front Immunol. 2022;13:902093. PMC9234285, F3
Possible Homo sapiens genes, matched automatically to the figure's text: HLA-G, CXCR3, CCR2, CD4

Caption: The role of HLA-G in controlling rejection in organ transplantation. The complex process involves both innate and adaptive immunity. HLA-G interaction on macrophages, monocytes, and NK cells can trigger the production of cytokines leading the inflammation contributes to rejection. Another interaction work on adaptive immunity involved direct and indirect pathways. The direct pathway is HLA-G directly inhibiting immune effectors such as T cells, B cells, and Natural Killer (NK) cells. The indirect pathway involves HLA-G acting on dendritic cells (DC) and CD8+/CD4+ T cells. Subsequently acting on T regulatory cell (T reg) formation, then continue acting on the direct pathway with inhibiting the functional cells.
